MNXR177397: RXN-9076.c

Reaction: (indol-3-yl)acetate + Glucosylated-Glucose-Acceptors = N-beta-D-glucosyl-(indol-3-yl)acetate + a non glucosylated D-glucose acceptor
Not balanced or not checked.
EC numbers: 2.4.1.-

The same reaction in each source database:
- ModelSEED rxn25354 (RXN-9076.c): Indoleacetate + Glucosylated-Glucose-Acceptors = IAA-N-Glc + Non-Glucosylated-Glucose-Acceptors
